RHEA:83855: [protein]-C-terminal carboxyl phosphoethanolamide-(1-radyl,2-octadecanoyl)-GPI(deacylinositol-H7) + UDP-N-acetyl-alpha-D-galactosamine = [protein]-C-terminal carboxyl phosphoethanolamide-GalNAc-(1-radyl-2-octadecanoyl)-GPI(deacylinositol-H7) + UDP + H(+)

Participants:
- [protein]-C-terminal carboxyl phosphoethanolamide-(1-radyl,2-octadecanoyl)-GPI(deacylinositol-H7): GENERIC:20231; reactive part a 6-[amino acid carboxyl end amidated-6-phosphoethanolamine-alpha-D-mannosyl-(1->2)-alpha-D-mannosyl-(1->6)-2-phosphoethanolamine-alpha-D-mannosyl-(1->4)-alpha-D-glucosaminyl]-1-(1-radyl,2-octadecanoyl-sn-glycero-3-phospho)-1D-myo-inositol residue (CHEBI:233421)
- UDP-N-acetyl-alpha-D-galactosamine [UDP-N-acetyl-α-D-galactosamine(2−)]: CHEBI:67138; formula C17H25N3O17P2, charge -2; SMILES CC(=O)N[C@H]1[C@@H](OP(=O)([O-])OP(=O)([O-])OC[C@H]2O[C@@H](n3ccc(=O)[nH]c3=O)[C@H](O)[C@@H]2O)O[C@H](CO)[C@H](O)[C@@H]1O
- [protein]-C-terminal carboxyl phosphoethanolamide-GalNAc-(1-radyl-2-octadecanoyl)-GPI(deacylinositol-H7): GENERIC:20232; reactive part a 6-[amino acid carboxyl end amidated-6-phosphoethanolamine-alpha-D-mannosyl-(1->2)-alpha-D-mannosyl-(1->6)-(N-acetyl-D-galactosaminyl-(alpha1->4))-2-phosphoethanolamine-alpha-D-mannosyl-(1->4)-alpha-D-glucosaminyl]-1-(1-radyl,2-octadecanoyl-sn-glycero-3-phospho)-1D-myo-inositol residue (CHEBI:233422)
- UDP [UDP(3−)]: CHEBI:58223; formula C9H11N2O12P2, charge -3; SMILES O=c1ccn([C@@H]2O[C@H](COP(=O)([O-])OP(=O)([O-])[O-])[C@@H](O)[C@H]2O)c(=O)[nH]1
- H(+) [hydron]: CHEBI:15378; formula H, charge 1; SMILES [H+]
Reaction SMILES (left to right): *N[C@@H]([3*])C(=O)NCCOP(=O)([O-])OC[C@H]1O[C@H](O[C@@H]2[C@@H](OC[C@H]3O[C@H](O[C@H]4[C@H](O)[C@@H]([NH3+])[C@@H](O[C@@H]5[C@@H](O)[C@H](O)[C@@H](O)[C@@H](O)[C@H]5OP(=O)([O-])OC[C@H](CO[1*])OC(=O)CCCCCCCCCCCCCCCCC)O[C@@H]4CO)[C@@H](OP(=O)([O-])OCC[NH3+])[C@@H](O)[C@@H]3O)O[C@H](CO)[C@@H](O)[C@@H]2O)[C@@H](O)[C@@H](O)[C@@H]1O.CC(=O)N[C@H]1[C@@H](OP(=O)([O-])OP(=O)([O-])OC[C@H]2O[C@@H](N3C=CC(=O)NC3=O)[C@H](O)[C@@H]2O)O[C@H](CO)[C@H](O)[C@@H]1O>>*N[C@@H]([3*])C(=O)NCCOP(=O)([O-])OC[C@H]1O[C@H](O[C@@H]2[C@@H](OC[C@H]3O[C@H](O[C@H]4[C@H](O)[C@@H]([NH3+])[C@@H](O[C@@H]5[C@@H](O)[C@H](O)[C@@H](O)[C@@H](O)[C@H]5OP(=O)([O-])OC[C@H](CO[1*])OC(=O)CCCCCCCCCCCCCCCCC)O[C@@H]4CO)[C@@H](OP(=O)([O-])OCC[NH3+])[C@@H](O)[C@@H]3O[C@@H]3O[C@H](CO)[C@H](O)[C@H](O)[C@H]3NC(C)=O)O[C@H](CO)[C@@H](O)[C@@H]2O)[C@@H](O)[C@@H](O)[C@@H]1O.O=C1C=CN([C@@H]2O[C@H](COP(=O)([O-])OP(=O)([O-])[O-])[C@@H](O)[C@H]2O)C(=O)N1.[H+]
Status: approved, chemically balanced.

Enzymes curated in Swiss-Prot (4 proteins, 4 organisms):
- Homo sapiens (Human): PGAP4, GPI-N-acetylgalactosamine transferase PGAP4 (Q9BRR3; physiological direction left-to-right; experimental; PMID:29374258)
- Mus musculus (Mouse): Pgap4, GPI-N-acetylgalactosamine transferase PGAP4 (Q91YV9; physiological direction left-to-right; by similarity)
- Pongo abelii (Sumatran orangutan) (Pongo pygmaeus abelii): PGAP4, GPI-N-acetylgalactosamine transferase PGAP4 (Q5R868; physiological direction left-to-right; by similarity)
- Rattus norvegicus (Rat): Pgap4, GPI-N-acetylgalactosamine transferase PGAP4 (Q5EB73; physiological direction left-to-right; by similarity)

Literature: PMID:29374258
